Curated model of A. baumannii ATCC 19606 (BioModels MODEL2406250008): Porphyrin and chlorophyll metabolism
Organism: Acinetobacter baumannii ATCC 19606 = CIP 70.34 = JCM 6841
24 reactions and 18 genes.

1. protoheme ferro-lyase (protoporphyrin-forming) (R00310), EC 4.99.1.1
   Protoporphyrin + Fe2+ -> Heme + 2 H+  (cytoplasm)
   Genes: PROKKA_00748

2. protoheme IX farnesyltransferase (R07411), EC 2.5.1.-
   Heme + H2O + trans,trans-Farnesyl diphosphate <-> Heme O + Diphosphate  (cytoplasm)
   Genes: PROKKA_02471

3. ATP:cob(I)alamin Co-beta-adenosyltransferase (R01492), EC 2.5.1.17
   ATP + Cob(I)alamin <-> Triphosphate + Cobamide coenzyme  (cytoplasm)
   Genes: PROKKA_01731

4. ATP:cobinamide Cobeta-adenosyltransferase (R07268), EC 2.5.1.17
   ATP + Cobinamide <-> Triphosphate + Adenosyl cobinamide  (cytoplasm)
   Genes: PROKKA_01731

5. adenosylcobinamide kinase (R05221), EC 2.7.1.156
   Adenosyl cobinamide + ATP -> Adenosyl cobinamide phosphate + ADP  (cytoplasm)
   Genes: PROKKA_03019

6. adenosylcobinamide-phosphate guanylyltransferase (R05222), EC 2.7.7.62
   Adenosyl cobinamide phosphate + GTP -> Adenosine-GDP-cobinamide + Diphosphate  (cytoplasm)
   Genes: PROKKA_03019

7. adenosylcobinamide-GDP ribazoletransferase (R05223), EC 2.7.8.26
   Adenosine-GDP-cobinamide + alpha-Ribazole -> Cobamide coenzyme + GMP  (cytoplasm)
   Genes: PROKKA_03015

8. adenosylcobinamide kinase (R06558), EC 2.7.1.156
   Adenosyl cobinamide + GTP -> Adenosyl cobinamide phosphate + GDP  (cytoplasm)
   Genes: PROKKA_03019

9. Nicotinate-nucleotide:dimethylbenzimidazole phospho-D-ribosyltransferase (R04148), EC 2.4.2.21
   Nicotinate D-ribonucleotide + Dimethylbenzimidazole -> Nicotinate + N1-(5-Phospho-alpha-D-ribosyl)-5,6-dimethylbenzimidazole  (cytoplasm)
   Genes: PROKKA_03018

10. N1-(5-Phospho-alpha-D-ribosyl)-5,6-dimethylbenzimidazole + H2O REVERSIBLE_RXN_SIGN alpha-Ribazole + Orthophosphate N1-(5-Phospho-alpha-D-ribosyl)-5,6-dimethylbenzimidazole + H2O (R04594), EC 3.1.3.73
   H2O + N1-(5-Phospho-alpha-D-ribosyl)-5,6-dimethylbenzimidazole <-> Orthophosphate + alpha-Ribazole  (cytoplasm)
   Genes: PROKKA_03017

11. Uroporphyrinogen I carboxy-lyase (R04972), EC 4.1.1.37
   Uroporphyrinogen I -> Coproporphyrinogen I + 4 CO2  (cytoplasm)
   Genes: PROKKA_02181

12. L-glutamate:tRNA(Glu) ligase (AMP-forming) (R05578), EC 6.1.1.17, 6.1.1.24
   tRNA(Glu) + L-Glutamate + ATP -> L-Glutamyl-tRNA(Glu) + Diphosphate + AMP  (cytoplasm)
   Genes: PROKKA_01437

13. glutamyl-tRNA reductase (R716), EC 1.2.1.70
   Glutaminyl-tRNA + NADPH -> (S)-4-Amino-5-oxopentanoate + NADP+  (cytoplasm)
   Genes: PROKKA_00067

14. (S)-4-Amino-5-oxopentanoate 4,5-aminomutase (R02272), EC 5.4.3.8
   (S)-4-Amino-5-oxopentanoate -> 5-Aminolevulinate  (cytoplasm)
   Genes: PROKKA_02106

15. 5-Aminolevulinate hydro-lyase (adding 5-aminolevulinate and cyclizing (R00036), EC 4.2.1.24
   2 5-Aminolevulinate -> Porphobilinogen + 2 H2O  (cytoplasm)
   Genes: PROKKA_00133 or PROKKA_01952

16. Porphobilinogen ammonia-lyase (polymerizing) (R00084), EC 2.5.1.61
   4 Porphobilinogen + H2O -> Hydroxymethylbilane + 4 Ammonia  (cytoplasm)
   Genes: PROKKA_00863

17. Hydroxymethylbilane hydro-lyase(cyclizing) (R03165), EC 4.2.1.75
   Hydroxymethylbilane -> Uroporphyrinogen III + H2O  (cytoplasm)
   Genes: PROKKA_00862

18. S-adenosyl-L-methionine:uroporphyrin-III C-methyltransferase (R03194), EC 2.1.1.107
   2 S-Adenosyl-L-methionine + Uroporphyrinogen III -> 2 S-Adenosyl-L-homocysteine + Precorrin 2  (cytoplasm)
   Genes: PROKKA_01866

19. S-Adenosyl-L-methionine:uroporphyrin-III C-methyltransferase (R03947), EC 1.3.1.76
   Precorrin 2 + NAD+ -> NADH + Sirohydrochlorin + H+  (cytoplasm)
   Genes: PROKKA_01866

20. S-Adenosyl-L-methionine:uroporphyrin-III C-methyltransferase (R02864), EC 4.99.1.4
   Sirohydrochlorin + Fe2+ -> Siroheme + 2 H+  (cytoplasm)
   Genes: PROKKA_01866

21. Uroporphyrinogen-III carboxy-lyase (R03197), EC 4.1.1.37
   Uroporphyrinogen III -> 4 CO2 + Coproporphyrinogen III  (cytoplasm)
   Genes: PROKKA_02181

22. Coproporphyrinogen:oxygen oxidoreductase(decarboxylating) (R03220), EC 1.3.3.3
   Coproporphyrinogen III + Oxygen -> Protoporphyrinogen IX + 2 CO2  (cytoplasm)
   Genes: PROKKA_01534

23. oxygen-independent coproporphyrinogen III oxidase (R725), EC 1.3.99.22
   Coproporphyrinogen III + 2 S-Adenosyl-L-methionine -> Protoporphyrinogen IX + 2 CO2 + 2 L-Methionine + 2 Deoxyadenosine  (cytoplasm)
   Genes: PROKKA_00734

24. cob(I)alamin adenosyltransferase (R728), EC 2.5.1.17
   Cob(I)yrinate a,c diamide + ATP -> Adenosyl cobyrinate a,c diamide + Diphosphate + Orthophosphate  (cytoplasm)
   Genes: PROKKA_01731